Gluconeogenesis in Mycobacterium bovis (strain ATCC BAA-935 / AF2122/97)

Class: Carbohydrate biosynthesis

Member: Fructose-1,6-bisphosphatase class 2, gene glpX (BQ2027_MB1129C), UniProt Q7U0N5, EC 3.1.3.11
  beta-D-fructose 1,6-bisphosphate + H2O = beta-D-fructose 6-phosphate + phosphate [RHEA:11064]
  Cofactors: Mn(2+)
  Location: Cytoplasm
Member: Phosphoenolpyruvate carboxykinase [GTP], gene pckG (BQ2027_MB0217), UniProt P65687, EC 4.1.1.32
  oxaloacetate + GTP = phosphoenolpyruvate + GDP + CO2 [RHEA:10388]
  Cofactors: Mn(2+)
  Location: Cytoplasm
  Function: Catalyzes the conversion of oxaloacetate (OAA) to phosphoenolpyruvate (PEP), the rate-limiting step in the metabolic pathway that produces glucose from lactate and other precursors derived from the citric acid cycle.
  Evidence for the pathway: by sequence model
Member: Glucose-6-phosphate isomerase, gene pgi (BQ2027_MB0971C), UniProt P64193, EC 5.3.1.9
  alpha-D-glucose 6-phosphate = beta-D-fructose 6-phosphate [RHEA:11816]
  Location: Cytoplasm
  Evidence for the pathway: by sequence model
Member: L-serine dehydratase, gene sdaA (BQ2027_MB0070C), UniProt P66774, EC 4.3.1.17
  L-serine = pyruvate + NH4(+) [RHEA:19169]
  Cofactors: [4Fe-4S] cluster
Member: Triosephosphate isomerase, gene tpiA (BQ2027_MB1473), UniProt P66941, EC 5.3.1.1
  D-glyceraldehyde 3-phosphate = dihydroxyacetone phosphate [RHEA:18585]
  Location: Cytoplasm
  Function: Involved in the gluconeogenesis. Catalyzes stereospecifically the conversion of dihydroxyacetone phosphate (DHAP) to D-glyceraldehyde-3-phosphate (G3P).
  Evidence for the pathway: by sequence model
